# Gata2-Tal1-Tcf3-Lmo2 complex
Organism: Mus musculus
Source: CORUM 5.0

Subunits:
1. Gata2
2. Lmo2
3. Tal1
4. Tcf3